ATP6V1G3
Organism: Homo sapiens
Identifier: Q96LB4
Protein name: V-type proton ATPase subunit G 3

Regulation collected from pathway and interaction resources:
1. AR (Androgen receptor) regulates transcription of ATP6V1G3 [HTRIdb; PMID 20610535]
2. FOXP3 (Forkhead box protein P3) regulates transcription of ATP6V1G3 [HTRIdb; PMID 20554955]

Intercellular roles and location: intracellular, receptor